Drug: Imvotamab (USAN/INN)
KEGG drug D12567

## Properties
Formula: C43154H66961N11627O13563S349
Exact mass: 976243.9933
Mol weight: 976849.57
Type: Peptide Monoclonal antibody
Sequence: (Heavy chain) QVQLVQSGAE VKKPGASVKV SCKASGYTFI SYTMHWVRQA PGQGLEWMGY INPRSGYTHY NQKLKDKATL TADKSASTAY MELSSLRSED TAVYYCARSA YYDYDGFAYW GQGTLVTVSS GGGGSGGGGS GGGGSDIQMT QSPSSLSASV GDRVTITCSA SSSVSYMNWY QQKPGKAPKR LIYDTSKLAS GVPSRFSGSG SGTDFTLTIS SLQPEDFATY YCQQWSSNPP TFGGGTKVEI KGGGGSGGGG SGGGGSQEDE RIVLVDNKCK CARITSRIIR SSEDPNEDIV ERNIRIIVPL NNRENISDPT SPLRTRFVYH LSDLCKKCDP TEVELDNQIV TATQSNICDE DSATETCYTY DRNKCYTAVV PLVYGGETKM VETALTPDAC YPDGGGGSGG GGSGGGGSDA HKSEVAHRFK DLGEENFKAL VLIAFAQYLQ QCPFEDHVKL VNEVTEFAKT CVADESAENC DKSLHTLFGD KLCTVATLRE TYGEMADCCA KQEPERNECF LQHKDDNPNL PRLVRPEVDV MCTAFHDNEE TFLKKYLYEI ARRHPYFYAP ELLFFAKRYK AAFTECCQAA DKAACLLPKL DELRDEGKAS SAKQRLKCAS LQKFGERAFK AWAVARLSQR FPKAEFAEVS KLVTDLTKVH TECCHGDLLE CADDRADLAK YICENQDSIS SKLKECCEKP LLEKSHCIAE VENDEMPADL PSLAADFVES KDVCKNYAEA KDVFLGMFLY EYARRHPDYS VVLLLRLAKT YETTLEKCCA AADPHECYAK VFDEFKPLVE EPQNLIKQNC ELFKQLGEYK FQNALLVRYT KKVPQVSTPT LVEVSRNLGK VGSKCCKHPE AKRMPCAEDY LSVVLNQLCV LHEKTPVSDR VTKCCTESLV NRRPCFSALE VDETYVPKEF NAETFTFHAD ICTLSEKERQ IKKQTALVEL VKHKPKATKE QLKAVMDDFA AFVEKCCKAD DKETCFAEEG KKLVAASQAA LGL (heavy chain A-J) EVQLVQSGAE VKKPGESLKI SCKGSGYSFT SYWIGWVRQM PGKGLEWMGI IYPGDSDTRY SPSFQGQVTI SADKSITTAY LQWSSLKASD TAMYYCARHP SYGSGSPNFD YWGQGTLVTV SSGSASAPTL FPLVSCENSP SDTSSVAVGC LAQDFLPDSI TFSWKYKNNS DISSTRGFPS VLRGGKYAAT SQVLLPSKDV MQGTDEHVVC KVQHPNGNKE KNVPLPVIAE LPPKVSVFVP PRDGFFGNPR KSKLICQATG FSPRQIQVSW LREGKQVGSG VTTDQVQAEA KESGPTTYKV TSTLTIKESD WLSQSMFTCR VDHRGLTFQQ NASSMCVPDQ DTAIRVFAIP PSFASIFLTK STKLTCLVTD LTTYDSVTIS WTRQNGEAVK THTNISESHP NATFSAVGEA SICEDDWNSG ERFTCTVTHT DLPSPLKQTI SRPKGVALHR PDVYLLPPAR EQLNLRESAT ITCLVTGFSP ADVFVQWMQR GQPLSPEKYV TSAPMPEPQA PGRYFAHSIL TVSEEEWNTG ETYTCVVAHE ALPNRVTERT VDKSTGKPTL YNVSLVMSDT AGTCY (Light chain a-j) DIVMTQTPLS SPVTLGQPAS ISCRSSQSLV YSDGNTYLSW LQQRPGQPPR LLIYKISNRF SGVPDRFSGS GAGTDFTLKI SRVEAEDVGV YYCVQATQFP LTFGGGTKVE IKRTVAAPSV FIFPPSDEQL KSGTASVVCL LNNFYPREAK VQWKVDNALQ SGNSQESVTE QDSKDSTYSL SSTLTLSKAD YEKHKVYACE VTHQGLSSPV TKSFNRGEC (Disulfide bridge: H22-H96, H158-H222, H269-H357, H271-hA574, H325-hJ574, H328-H348, H365-H390, H461-H470, H483-H499, H498-H509, H532-H577, H576-H585, H608-H654, H653-H771, H673-H687, H686-H697, H724-H769, H768-H777, H800-H846, H845-H856, H869-H885, H884-H895, H922-H967, H966-H975, hA22-hA96, hA136-La219, hA150-hA210, hA256-hA319, hA336-hB336, hA366-hA425, hA413-hB413, hA473-hA535, hB22-hB96, hB136-Lb219, hB150-hB210, hB256-hB319, hB366-hB425, hB473-hB535, hB574-hC425, hB473-hB535, hB574-hC574, hC22-hC96, hC136-Lc219, hC22-hC96, hC136-Lc219, hC150-hC210, hC256-hC319, hC336-hD336, hC366-hC425, hC413-hD413, hC473-hC535, hD22-hD96, hD136-Ld219, hD150-hD210, hD256-hD319, hD366-hD425, hD473-hD535, hD574-hE574, hE22-hE96, hE136-Le219, hE150-hE210, hE256-hE319, hE336-hF336, hE366-hE425, hE413-hF413, hE473-hE535, hF22-hF96, hF136-Lf219, hF150-Hf210, hF256-hF319, hF256-hF319, hF366-hF425, hF473-hF535, hF574-hG574, hG22-hG96, hG136-Lg219, hG150-hG210, hG256-hG319, hG336-hH336, hG366-hG425, hG413-hH413, hG473-hG535, hH22-hH96, hH136-Lh219, hH150-hH210, hH256-hH319, hH366-hH425, hH473-hH535, hH574-hI574, hI22-hI96, hI136-hJ219, hI150-hI210, hI256-hI319, hI336-hJ336, hI366-hI425, hI413-hJ413, hI473-hI535, hJ136-Lj219, hJ150-hJ210, hJ256-hJ319, hJ366-hJ425, hJ473-hJ535, La23-La93, La139-La199, Lb23-Lb93, Lb139-Lb199, Lc23-Lc93, Lc139-Lc199, Ld23-Ld93, Ld139-Ld199, Le23-Le93, Le139-Le199, Lf23-Lf93, Lf139-Lf199, Lg23-Lg93, Lg139-Lg199, Lh23-Lh93, Lh139-Lh199, Li23-Li93, Li139-Li199, Lj23-Lj93, Lj139-Lj199)

## Efficacy
Antineoplastic

## Targets
CD20
CD3E

## Pathways of the targets
Hematopoietic cell lineage (hsa04640)

## Classification
Target-based classification of drugs > Cell surface molecules and ligands > Other cell surface molecules > CD molecules > CD3E
Target-based classification of drugs > Cell surface molecules and ligands > Other cell surface molecules > CD molecules > CD20

## Comment
Treatment of relapsed/refractor non-Hodgkin lymphoma

## Cross-references
CAS: 2573121-53-4
PubChem: 497620980
